SynGO synapse annotation of Rpl35
GO-CAM causal activity model. Organism: Mus musculus.
Rationale: 18/5/2018 Pim rule: NAS_CPLX_1 rationale: Ribosomes are present in the axonal compartment (Fig.1, RL22 used as marker protein using the RiboTag mouse line; electron and fluorescence microscopy) and protein translation is shown to occur in this compartment (PMID:27321671). RL35 is a generally accepted constituent of the ribosome. No functions of RL35 are known independent from the ribosomal complex. Inference to term "translation (GO:0006412)" occurs_in "presynapse (GO:0098793)" is trivial. C_ref CC: SynGO ID #1681 ("presynaptic ribosome") P_inf CC: SynGO ID #3167 P_inf CC additional: - Bayes et al.(2012), PMID:23071613, TableS1, prep:psd - Distler et al.(2014), PMID:25211037, Table S1, prep:synapse Complex membership: v protein is a fixed member of the 60S ribosomal subunit complex. - Shown in crystal structure (PMID:28138070, see Fig.1, name: ul29) - GO annotations to "structural constituent of ribosome (GO:0003735)" (ISO and IEA). Experimental description: "In-depth protein profiling of the postsynaptic density from mouse hippocampus using data-independent acquisition proteomics."

Annotated activities:
1. activity of Rpl35 [author statement without traceable support: PMID 25211037]
   part of: translation at presynapse [PMID 25211037]

Gene products: Rpl35